APL1 (SGD:S000003765)
GO-CAM causal activity model. Organism: Saccharomyces cerevisiae S288C.

Annotated activities:
- APL1 has no recorded molecular function [no data found: GO_REF:0000015]
- APL1 acts in vesicle-mediated transport [curator inference: PMID 22190733]
Other statements:
- APL1 (located in cellular bud neck) [high throughput direct assay: PMID 26928762]
- APL1 (located in endocytic vesicle) [direct assay: PMID 22190733]
- APL1 (part of AP-2 adaptor complex) [direct assay: PMID 10564262]